Participants:
- 3-hydroxyisopentadecanoyl-CoA [3-hydroxyisopentadecanoyl-CoA(4−)]: CHEBI:71435; formula C36H60N7O18P3S, charge -4; SMILES CC(C)CCCCCCCCCC(O)CC(=O)SCCNC(=O)CCNC(=O)[C@H](O)C(C)(C)COP(=O)([O-])OP(=O)([O-])OC[C@H]1O[C@@H](n2cnc3c(N)ncnc32)[C@H](O)[C@@H]1OP(=O)([O-])[O-]
- NADP(+) [NADP(3−)]: CHEBI:58349; formula C21H25N7O17P3, charge -3; SMILES NC(=O)c1ccc[n+]([C@@H]2O[C@H](COP(=O)([O-])OP(=O)([O-])OC[C@H]3O[C@@H](n4cnc5c(N)ncnc54)[C@H](OP(=O)([O-])[O-])[C@@H]3O)[C@@H](O)[C@H]2O)c1
- 3-oxoisopentadecanoyl-CoA [3-oxoisopentadecanoyl-CoA(4−)]: CHEBI:71430; formula C36H58N7O18P3S, charge -4; SMILES CC(C)CCCCCCCCCC(=O)CC(=O)SCCNC(=O)CCNC(=O)[C@H](O)C(C)(C)COP(=O)([O-])OP(=O)([O-])OC[C@H]1O[C@@H](n2cnc3c(N)ncnc32)[C@H](O)[C@@H]1OP(=O)([O-])[O-]
- NADPH [NADPH(4−)]: CHEBI:57783; formula C21H26N7O17P3, charge -4; SMILES NC(=O)C1=CN([C@@H]2O[C@H](COP(=O)([O-])OP(=O)([O-])OC[C@H]3O[C@@H](n4cnc5c(N)ncnc54)[C@H](OP(=O)([O-])[O-])[C@@H]3O)[C@@H](O)[C@H]2O)C=CC1
- H(+) [hydron]: CHEBI:15378; formula H, charge 1; SMILES [H+]
Reaction SMILES (left to right): CC(C)CCCCCCCCCC(O)CC(=O)SCCNC(=O)CCNC(=O)[C@H](O)C(C)(C)COP(=O)([O-])OP(=O)([O-])OC[C@H]1O[C@@H](N2C=NC3=C2N=CN=C3N)[C@H](O)[C@@H]1OP(=O)([O-])[O-].NC(=O)C1=CC=C[N+]([C@@H]2O[C@H](COP(=O)([O-])OP(=O)([O-])OC[C@H]3O[C@@H](N4C=NC5=C4N=CN=C5N)[C@H](OP(=O)([O-])[O-])[C@@H]3O)[C@@H](O)[C@H]2O)=C1>>CC(C)CCCCCCCCCC(=O)CC(=O)SCCNC(=O)CCNC(=O)[C@H](O)C(C)(C)COP(=O)([O-])OP(=O)([O-])OC[C@H]1O[C@@H](N2C=NC3=C2N=CN=C3N)[C@H](O)[C@@H]1OP(=O)([O-])[O-].NC(=O)C1=CN([C@@H]2O[C@H](COP(=O)([O-])OP(=O)([O-])OC[C@H]3O[C@@H](N4C=NC5=C4N=CN=C5N)[C@H](OP(=O)([O-])[O-])[C@@H]3O)[C@@H](O)[C@H]2O)C=CC1.[H+]
Status: approved, chemically balanced.

These participants make up RHEA:35303: 3-hydroxyisopentadecanoyl-CoA + NADP(+) = 3-oxoisopentadecanoyl-CoA + NADPH + H(+)
Specific form of: a 3-oxo-fatty acyl-CoA + NADPH + H(+) = a 3-hydroxy-fatty acyl-CoA + NADP(+) (RHEA:33759)
